Caption: Based on weighted gene co-expression network analysis (A) and Pearson correlation analysis (B), key structural genes and transcription factors involved in the accumulation of organic acids in peach fruit were identified. A model for the significant accumulation of organic acids in peach fruit from high-altitude peach-producing areas is proposed (C): the down-regulation of key genes in the synthesis pathway and the up-regulation of key genes in the degradation pathway of organic acids ultimately lead to the accumulation of organic acids in the fruit
Paper: Multi-Omics Analysis Uncovers the Mechanism for Enhanced Organic Acid Accumulation in Peach (Prunus persica L.) Fruit from High-Altitude Areas. Haiyan Song, et al. Plants (Basel). 2024 Nov;13(22). PMC11597949, F5
Pathway figure: Based on weighted gene co-expression network analysis (A) and Pearson correlation analysis (B), key structural genes and transcription factors involved in the accumulation of organic acids in peach fruit were identified
